microRNA: mmu-miR-133b-3p
Species: Mus musculus
Database: miRTarBase
Content: experimentally tested microRNA to target interactions; genes are those of the organism named

Repressed targets with strong evidence (4):
- Ptbp2 (polypyrimidine tract binding protein 2): Luciferase reporter assay, Northern blot, Western blot (site UCCAUGCUGUUAUCAUUCCU); PMID 17210790
- Pitx3 (paired-like homeodomain transcription factor 3): Luciferase reporter assay, Western blot (site CCAGUGGCAUGGGGGCCAC); PMID 20056941
- Ccn2 (cellular communication network factor 2): Immunofluorescence, Luciferase reporter assay, Western blotting; PMID 33691785
- Foxl2 (forkhead box L2): ChIP-seq, Luciferase reporter assay, qRT-PCR, Western blot (site aguaaugucuuucggGGACCAAA); PMID 23810756

Weak evidence from HITS-CLIP, PMID 21258322 (2):
- Tnrc6b (trinucleotide repeat containing 6b)
- Acer1 (alkaline ceramidase 1)

Weak evidence from HITS-CLIP, PMID 23142080 (2):
Gdf3 Zfp26
